DDOST: pathway-derived functional interactions
Reactome functional interaction network. Organism: Homo sapiens.

DDOST is acted on by [catalysis] SEC11A, SEC11C, SPCS1, SPCS2, SPCS3.
DDOST is functionally linked, without direction, to [same complex, shared input] FAU, RPL10, RPL10A, RPL11, RPL12, RPL13, RPL13A, RPL14, RPL15, RPL17, RPL18, RPL18A, RPL19, RPL21, RPL22, RPL23, RPL23A, RPL24, RPL26, RPL27, RPL27A, RPL28, RPL29, RPL3, RPL30, RPL31, RPL32, RPL34, RPL35, RPL35A, RPL36, RPL36A, RPL37, RPL37A, RPL38, RPL39, RPL4, RPL41, RPL5, RPL6, RPL7, RPL7A, RPL8, RPL9, RPLP0, RPLP1, RPLP2, RPS10, RPS11, RPS12, RPS13, RPS14, RPS15, RPS15A, RPS16, RPS17, RPS18, RPS19, RPS2, RPS20, RPS21, RPS23, RPS24, RPS25, RPS26, RPS27, RPS27A, RPS28, RPS29, RPS3, RPS3A, RPS4X, RPS4Y1, RPS5, RPS6, RPS7, RPS8, RPS9, RPSA, UBA52.
DDOST is functionally linked, without direction, to [same complex] DAD1, MAGT1, OST4, OSTC, RPN1, RPN2, SEC61B, SEC61G, SSR1, SSR2, SSR3, SSR4, STT3A, STT3B, TMEM258, TRAM1, TUSC3.
DDOST is functionally linked, without direction, to [shared input] SRP14, SRP19, SRP54, SRP68, SRP72, SRP9, SRPRA, SRPRB.